Fmn2 (MGI:MGI:1859252)
GO-CAM causal activity model. Organism: Mus musculus.

Annotated activities:
- Fmn2 acts causally upstream of or within meiotic chromosome movement towards spindle pole [PMID 23439682]
- Fmn2 acts causally upstream of or within actin filament bundle assembly [PMID 23439682]
Other statements:
- Fmn2 (located in endoplasmic reticulum membrane) [PMID 23439682]
- Fmn2 (located in endoplasmic reticulum) [PMID 23439682]
- Fmn2 (located in microvillus) [PMID 23439682]
- Fmn2 (located in spindle) [PMID 23439682]